CACNA1E (Homo sapiens): relations recorded in HumanCyc
The pairs below are inferred automatically from reactions and complexes. Any citations are for those, not for the pair itself.

CACNA1E catalyses a step that follows the step catalysed by SLC24A1 [PMID 1309948, 2457808, 2844759, 5961668, 6218823, 8107964 and 56 more]; SLC8A3 [PMID 1309948, 1374913, 2457808, 2844759, 5961668, 6218823 and 54 more].
CACNA1E catalyses a step that precedes the step catalysed by SLC24A1 [PMID 1309948, 2457808, 2844759, 5961668, 6218823, 8107964 and 56 more]; SLC8A3 [PMID 1309948, 1374913, 2457808, 2844759, 5961668, 6218823 and 54 more].
CACNA1E controls transport of the chemical calcium(2+) [PMID 1309948, 2457808, 2844759, 5961668, 6218823, 8107964 and 49 more].